EC 3.5.99.2: aminopyrimidine aminohydrolase (BRENDA)
Reaction: 4-amino-5-aminomethyl-2-methylpyrimidine + H2O = 4-Amino-5-hydroxymethyl-2-methylpyrimidine + NH3
Class: Hydrolases > Acting on carbon-nitrogen bonds, other than peptide bonds > In other compounds
Synonyms: thiaminase II, thiaminase, Thi20, TenA, Thi20p, thiaminase type II, HP1287, TenA_C
MetaCyc pathways: base-degraded thiamine salvage; thiamine diphosphate salvage IV (yeast)
BRENDA pathways: vitamin B1 metabolism
KEGG pathways: Thiamine metabolism

Protein:
- Saccharomyces cerevisiae, Aneurinibacillus aneurinilyticus, moulds, Candida sp. (in: Saccharomycetales), Geotrichum candidum, Trichosporon aneurinolyticum, Alosa pseudoharengus, Staphylococcus aureus [Kimura 1987, Abe 1986, Murata 1982, Edwin 1979, Fujita 1972, Wittliff 1971, Ikehata 1960, Fujita 1954, Lepak 2008, Mueller 2009, French 2011, Begum 2011, Begum 2013]
- HP_1287 (O25874); Helicobacter pylori [Barison 2009]
- tenA (P25052); Bacillus subtilis, Bacillus subtilis 168 [Toms 2005, Zallot 2014]
- THI20 (Q08224) (trifunctional enzyme EC 3.5.99.2/EC 2.7.1.49/EC 2.7.4.7); Saccharomyces cerevisiae [Haas 2005]
- THI20 (Q08224) (trifunctional enzyme: EC 3.5.99.2/EC 2.7.1.49/EC 2.7.4.7); Saccharomyces cerevisiae [Onozuka 2008]

Natural substrates and products:
- THI20 is a trifunctional enzyme that is composed of a ThiD-like N-terminal domain that catalyzes the phosphorylation of 4-amino-5-hydroxymethyl-2-methylpyrimidine to 4-amino-5-hydroxymethyl-2-methylpyrimidine phosphate and of 4-amino-5-hydroxymethyl-2-methylpyrimidine phosphate to 4-amino-5-hydroxymethyl-2-methylpyrimidine diphosphate, and a TenA-like C-terminal domain with thiaminase activity; Saccharomyces cerevisiae [French 2011]
- no activity with N-formyl-4-amino-5-aminomethyl-2-methylpyrimidine, thiamin monophosphate, thiamin diphosphate, thiamin disulfide, desthiothiamin, and thiochrome; Bacillus subtilis, Bacillus subtilis 168 [Zallot 2014]
- 4-amino-5-aminomethyl-2-methyl-pyrimidine + H2O -> 4-amino-5-hydroxymethyl-2-methylpyrimidine + NH3 (physiological substrate, hydrolyzed more than two times faster than thiamine. Thiaminase II activity of Thi20p is involved in the thiamine salvage pathway by catalyzing the hydrolysis of 4-amino-5-hydroxymethyl-2-methylpyrimidine precursors in Saccharomyces cerevisiae); Saccharomyces cerevisiae [Onozuka 2008]
- 4-amino-5-aminomethyl-2-methylpyrimidine + H2O -> 4-amino-5-hydroxymethyl-2-methylpyrimidine + NH3; Staphylococcus aureus, Bacillus subtilis, Bacillus subtilis 168 [Begum 2013, Zallot 2014]
- oxothiamin + H2O -> ?; Bacillus subtilis, Bacillus subtilis 168 [Zallot 2014]
- oxythiamin + H2O -> ?; Bacillus subtilis, Bacillus subtilis 168 [Zallot 2014]
- thiamine + H2O -> 4-amino-5-hydroxymethyl-2-methylpyrimidine + 5-(2-hydroxyethyl)-4-methylthiazole; Saccharomyces cerevisiae, Aneurinibacillus aneurinilyticus, moulds, Candida sp. (in: Saccharomycetales), Geotrichum candidum, Trichosporon aneurinolyticum, Staphylococcus aureus, Bacillus subtilis, Bacillus subtilis 168 [Kimura 1987, Abe 1986, Murata 1982, Edwin 1979, Fujita 1972, Wittliff 1971, Ikehata 1960, Fujita 1954, Haas 2005, Begum 2013, Zallot 2014]
- thiamine + H2O <=> 4-amino-5-hydroxymethyl-2-methylpyrimidine + 5-(2-hydroxyethyl)-4-methylthiazole; Alosa pseudoharengus [Lepak 2008]

Substrates and products:
- TenA does not accept TMP and TPP as substrates; Staphylococcus aureus [Mueller 2009]
- Thi20p is involved in thiamine synthesis from pyrithiamine and oxythiamin; Saccharomyces cerevisiae [Onozuka 2008]
- the enzyme also catalyses the reaction of EC 2.7.4.7; Bacillus subtilis [Toms 2005]
- thiamin-degradation products are hydrolyzed by thiaminase II yielding 4-amino-5-hydroxymethyl-2-methylpyrimidine. HMP. The C-terminal domain is homologous to Bacillus subtilis TenA, which catalyzes the production of HMP from thiamin degradation products in the salvage pathway; Saccharomyces cerevisiae [French 2011]
- 2-northiamine + H2O -> ? + hydroxyethylthiazole; Saccharomyces cerevisiae [Kimura 1987]
- 2-thiothiamine + H2O -> ?; Aneurinibacillus aneurinilyticus [Murata 1982]
- 4-amino-5-aminomethyl-2-methyl-pyrimidine + H2O -> 4-amino-5-hydroxymethyl-2-methylpyrimidine + NH3 (hydrolyzed more than two times faster than thiamine); Saccharomyces cerevisiae [Onozuka 2008]
- 4-amino-5-aminomethyl-2-methylpyrimidine + H2O -> 4-amino-5-hydroxymethyl-2-methylpyrimidine + NH3 (the wild type enzyme is poorly active on 4-amino-5-aminoethyl-2-methylpyrimidine); Helicobacter pylori [Barison 2009]
- dimethialium + H2O -> ?; Saccharomyces cerevisiae [Kimura 1987]
- oxythiamine + H2O -> ?; Saccharomyces cerevisiae [Kimura 1987]
- pyrimidinemethanol + aniline <=> pyrimidinemethylaniline + H2O; Aneurinibacillus aneurinilyticus [Fujita 1954]
- pyrithiamine + H2O -> ?; Saccharomyces cerevisiae [Kimura 1987]
- thiamine + H2O -> 4-amino-5-hydroxymethyl-2-methylpyrimidine + 5-(2-hydroxyethyl)-4-methylthiazole; Saccharomyces cerevisiae, Staphylococcus aureus [Onozuka 2008, Mueller 2009]
- thiamine + H2O => 4-amino-5-hydroxymethyl-2-methylpyrimidine + 5-(2-hydroxyethyl)-4-methylthiazole; Bacillus subtilis [Toms 2005]

Activators (+):
- EDTA (in a concentration range of 0.02 mM to 1000 mM); Aneurinibacillus aneurinilyticus [Wittliff 1971, Ikehata 1960]
- L-cysteine (in a concentration range of 0.02 mM to 1000 mM); Aneurinibacillus aneurinilyticus [Wittliff 1971, Ikehata 1960]

Inhibitors (-):
- inhibited by many aromatic and heterocyclic amines; Aneurinibacillus aneurinilyticus [Wittliff 1971]
- As2O3 (0.01 mM 33% inhibition); Aneurinibacillus aneurinilyticus [Ikehata 1960]
- Ca2+ (0.01 mM 45% inhibition); Aneurinibacillus aneurinilyticus [Ikehata 1960]
- Cd2+ (0.01 mM 88% inhibition); Aneurinibacillus aneurinilyticus [Ikehata 1960]
- Cu2+ (0.01 mM 100% inhibition); Aneurinibacillus aneurinilyticus [Ikehata 1960]
- Cu2+ (0.02 mM); Aneurinibacillus aneurinilyticus [Wittliff 1971]
- Fe2+ (0.01 mM 100% inhibition); Aneurinibacillus aneurinilyticus [Ikehata 1960]
- Fe2+ (0.02 mM); Aneurinibacillus aneurinilyticus [Wittliff 1971]
- Fe3+ (0.01 mM 45% inhibition); Aneurinibacillus aneurinilyticus [Ikehata 1960]
- ICH2COOH (0.01 mM 42% inhibition); Aneurinibacillus aneurinilyticus [Ikehata 1960]
- Li+ (0.01 mM 30% inhibition); Aneurinibacillus aneurinilyticus [Ikehata 1960]
- Mg2+ (0.01 mM 30% inhibition); Aneurinibacillus aneurinilyticus [Ikehata 1960]
- Mn2+ (0.01 mM 30% inhibition); Aneurinibacillus aneurinilyticus [Ikehata 1960]
- Ni2+ (0.01 mM 73% inhibition); Aneurinibacillus aneurinilyticus [Ikehata 1960]
- p-chloromercuribenzoate (0.01 mM 99% inhibition); Aneurinibacillus aneurinilyticus [Ikehata 1960]
- p-chloromercuribenzoate (0.02 mM); Aneurinibacillus aneurinilyticus [Wittliff 1971]
- Zn2+ (0.01 mM 100% inhibition); Aneurinibacillus aneurinilyticus [Ikehata 1960]
- Zn2+ (0.02 mM); Aneurinibacillus aneurinilyticus [Wittliff 1971]

KM:
- 0.003 mM for thiamine; Aneurinibacillus aneurinilyticus [Murata 1982, Wittliff 1971, Ikehata 1960]
- 0.058 mM for 4-amino-5-aminomethyl-2-methylpyrimidine (wild type enzyme, in 30 mM Tris, 50 mM NaCl (pH 8.0), at 20°C); Helicobacter pylori [Barison 2009]
- 0.068 mM for 4-amino-5-aminomethyl-2-methylpyrimidine (mutant enzyme F47Y, in 30 mM Tris, 50 mM NaCl (pH 8.0), at 20°C); Helicobacter pylori [Barison 2009]
- 0.256 mM for thiamine (apparent value, in 100 mM Tris-HCl, pH 7.5, at 37°C); Staphylococcus aureus [Mueller 2009]
- 1.4 mM for thiamine (wild type enzyme, at pH 7.5 and 37°C); Staphylococcus aureus [Begum 2013]
- 2.25 mM for thiamine (mutant enzyme D111A/K115A, at pH 7.5 and 37°C); Staphylococcus aureus [Begum 2013]

kcat:
- 0.001 s-1 for 4-amino-5-aminomethyl-2-methylpyrimidine (mutant enzyme F47Y, in 30 mM Tris, 50 mM NaCl (pH 8.0), at 20°C); Helicobacter pylori [Barison 2009]
- 0.0017 s-1 for thiamine (in 100 mM Tris-HCl, pH 7.5, at 37°C); Staphylococcus aureus [Mueller 2009]
- 0.003 s-1 for 4-amino-5-aminomethyl-2-methylpyrimidine (wild type enzyme, in 30 mM Tris, 50 mM NaCl (pH 8.0), at 20°C); Helicobacter pylori [Barison 2009]
- 0.00407 s-1 for thiamine (wild type enzyme, at pH 7.5 and 37°C); Staphylococcus aureus [Begum 2013]
- 0.0068 s-1 for thiamine (mutant enzyme D111A/K115A, at pH 7.5 and 37°C); Staphylococcus aureus [Begum 2013]
- 4.83 s-1 for thiamine; Aneurinibacillus aneurinilyticus [Edwin 1979]

kcat/KM:
- 0.00292 mM-1 s-1 for thiamine (wild type enzyme, at pH 7.5 and 37°C); Staphylococcus aureus [Begum 2013]
- 0.00304 mM-1 s-1 for thiamine (mutant enzyme D111A/K115A, at pH 7.5 and 37°C); Staphylococcus aureus [Begum 2013]

Specific activity:
- mean thiaminase activity in the alewives studied increases from 6.9 to 16.0 nmol/min/g from the time of their collection in Cayuga lake to the start of laboratory experiments 1.5-2.5 years later, the latter value is more than twice that of previously reported levels of thiaminase activity from alewives collected in the wild, data suggest that the variability in thiaminase activity is not related to stress from salt reduction or food limitation; Alosa pseudoharengus [Lepak 2008]
- whole body activity is measured, no significant diferrences in thiaminase activity are found between the control fishes and the alewives which are exposed to food limitation and reduced salt content in the water; Alosa pseudoharengus [Lepak 2008]
- 0.0046 µmol/min/mg (in 100 mM Tris-HCl, pH 7.5, at 37°C); Staphylococcus aureus [Mueller 2009]
- 0.091 µmol/min/mg (with oxothiamin as substrate, at 30°C in 45 mM Tris/HCl buffer, pH 7.5, containing 0.9 mM dithiothreitol and 0.45 M glycinebetaine); Bacillus subtilis [Zallot 2014]
- 0.162 µmol/min/mg (with thiamine as substrate, at 30°C in 45 mM Tris/HCl buffer, pH 7.5, containing 0.9 mM dithiothreitol and 0.45 M glycinebetaine); Bacillus subtilis [Zallot 2014]
- 0.205 µmol/min/mg (with oxythiamin as substrate, at 30°C in 45 mM Tris/HCl buffer, pH 7.5, containing 0.9 mM dithiothreitol and 0.45 M glycinebetaine); Bacillus subtilis [Zallot 2014]
- 0.292 µmol/min/mg (with 4-amino-5-aminomethyl-2-methylpyrimidine as substrate, at 30°C in 45 mM Tris/HCl buffer, pH 7.5, containing 0.9 mM dithiothreitol and 0.45 M glycinebetaine); Bacillus subtilis [Zallot 2014]

Function:
- THI20 is a trifunctional enzyme containing an N-terminal HMP kinase/HMP-P kinase (ThiD-like) domain and a C-terminal thiaminase II (TenA-like) domain; Saccharomyces cerevisiae [French 2011]
- putative active-site residues are Asp44, Cys137, Tyr167 and Glu208; Staphylococcus aureus [Begum 2011]
- malfunction (thi20 deletion mutant cells can not grow in the presence of the synthetic thiamine antagonists, pyrithiamine and oxythiamin, indicating that the THI20 gene is necessary for the utilization of pyrithiamine and oxythiamine as precursors for thiamin); Saccharomyces cerevisiae [Onozuka 2008]
- metabolism (TenA plays a pivotal role in the thiamin biosynthetic route); Helicobacter pylori [Barison 2009]
- metabolism (thiamin-degradation products are hydrolyzed by thiaminase II, yielding 4-amino-5-hydroxymethyl-2-methylpyrimidine. This compound is an intermediate in thiamin biosynthesis. The enzyme is involved in the biosynthesis of thiamin diphosphate, the active form of the cofactor); Saccharomyces cerevisiae [French 2011]
- metabolism (thiaminase is involved in vitamin B1 metabolism); Staphylococcus aureus [Mueller 2009]
- metabolism (thiaminase type II, TenA, catalyzes the deamination of aminopyrimidines, including the cleavage of thiamine to 4-amino-5-hydroxymethyl-2-methylpyrimidine and 5-(2-hydroxyethyl)-4-methylthiazole in the metabolism of thiamine (vitamin B1), in Staphylococcus aureus); Staphylococcus aureus [Begum 2011]
- physiological function (thiaminase II activity of Thi20p is involved in the thiamine salvage pathway); Saccharomyces cerevisiae [Onozuka 2008]

Localisation:
- cytosol; Saccharomyces cerevisiae [Kimura 1987]

Variants:
- D111A/K115A (the activity of the monomeric mutant is not significantly altered in comparison to the wild type enzyme); Staphylococcus aureus [Begum 2013]
- F47Y (poorly active mutant. At pH 6.0, its activity is absent. Moreover, the enzyme does not present any activity on thiamin degradation); Helicobacter pylori [Barison 2009]

Subunits:
- THI20 is a trifunctional enzyme containing an N-terminal HMP kinase/HMP-P kinase (ThiD-like) domain and a C-terminal thiaminase II (TenA-like) domain. The ThiD-like dimer observed in THI20 resembles other ThiD structures, the TenA-like domain, which is tetrameric in all previously reported structures, forms a dimer; Saccharomyces cerevisiae [French 2011]
- x * 26840, sequence calculation; Staphylococcus aureus [Begum 2011]
- x * 30000, SDS-PAGE; Bacillus subtilis [Zallot 2014]
- dimer (overall dimeric organization in which N-terminal domains and C-terminal domains form ThiD-like and TenA-like local dimers, A relatively flexible linker region composed of a loop and a short helix joins the two domains, domain organization, overview); Saccharomyces cerevisiae [French 2011]
- dimer (x-ray crystallography); Bacillus subtilis [Toms 2005]
- homotetramer (4 * 24000, SDS-PAGE); Staphylococcus aureus [Begum 2013]
- homotetramer (4 * 25000, SDS-PAGE); Helicobacter pylori [Barison 2009]
- homotetramer (4 * 25643, calculated from amino acid sequence); Helicobacter pylori [Barison 2009]
- monomer (1 * 100000, SDS-PAGE); Aneurinibacillus aneurinilyticus [Wittliff 1971]
- trimer (in vitro); Staphylococcus aureus [Mueller 2009]

Molecular weight:
- 100000 Da (gel filtration); Aneurinibacillus aneurinilyticus [Murata 1982]
- 100000 Da (ultracentrifugation); Aneurinibacillus aneurinilyticus [Wittliff 1971]
- 24000 Da (4 * 24000, SDS-PAGE); Staphylococcus aureus [Begum 2013]
- 25000 Da (4 * 25000, SDS-PAGE); Helicobacter pylori [Barison 2009]
- 25643 Da (4 * 25643, calculated from amino acid sequence); Helicobacter pylori [Barison 2009]
- 26840 Da (x * 26840, sequence calculation); Staphylococcus aureus [Begum 2011]
- 30000 Da (x * 30000, SDS-PAGE); Bacillus subtilis [Zallot 2014]
- 82900 Da (static light scattering); Staphylococcus aureus [Mueller 2009]

pH optimum:
- 6.6 (assay at); Saccharomyces cerevisiae [Haas 2005]
- 7; Candida sp. (in: Saccharomycetales), Geotrichum candidum, Trichosporon aneurinolyticum [Wittliff 1971]
- 7.5; Saccharomyces cerevisiae [Kimura 1987]
- 7.5 (assay at); Saccharomyces cerevisiae [Onozuka 2008]
- 8.6; Aneurinibacillus aneurinilyticus [Murata 1982, Wittliff 1971, Ikehata 1960]

pH range:
- 6.6-9.4; Aneurinibacillus aneurinilyticus [Ikehata 1960]

Temperature optimum:
- 22 °C (assay at); Saccharomyces cerevisiae [Haas 2005]
- 30-40 °C; Candida sp. (in: Saccharomycetales) [Wittliff 1971]
- 37 °C; Saccharomyces cerevisiae, Aneurinibacillus aneurinilyticus [Kimura 1987, Murata 1982]
- 37 °C (assay at); Saccharomyces cerevisiae [Onozuka 2008]
- 40-45 °C; Trichosporon aneurinolyticum [Wittliff 1971]
- 60 °C; Geotrichum candidum, Aneurinibacillus aneurinilyticus [Wittliff 1971]

Thermal stability:
- 60 °C (enzyme inactivated by heating for 10 min); Candida sp. (in: Saccharomycetales), Trichosporon aneurinolyticum [Wittliff 1971]
- 80 °C (enzyme inactivated by heating for 10 min); Geotrichum candidum, Aneurinibacillus aneurinilyticus [Wittliff 1971]

Crystal structure:
- dialyzing the purified enzyme solution against 52% saturated ammonium sulfate solution, two weeks; Aneurinibacillus aneurinilyticus [Ikehata 1960]
- hanging drop vapor diffusion method; Staphylococcus aureus [Begum 2013]
- hanging drop vapour diffusion method; Bacillus subtilis [Toms 2005]
- purified recombinant C-terminally His6-tagged THI20, hanging drop vapour diffusion method, 10 mg/ml protein in 10 mM Tris buffer, pH 7.6, with 30 mM NaCl, is mixed with 10-14% PEG 8000, 0.2 M calcium acetate, and 0.1 M imidazole, pH 7.5, microseeding, 2-3 days, X-ray diffraction structure determination and analysis at 2.68 A resolution, molecular replacement, modelling; Saccharomyces cerevisiae [French 2011]
- purified recombinant C-terminally Strep-tagged TenA, hanging drop vapour diffusion method, 0.002 ml of 10 mg/ml protein in 100 mM Tris-HCl buffer pH 8.0, is mixed with 0.002 l of reservoir solution containing 0.2 M sodium acetate, 0.1 M Tris-HCl pH 8.5 and 28% w/v PEG 3350, 20°C, 7 days, X-ray diffraction structure determination and analysis at 2.60 A resolution, molecular replacement, modelling; Staphylococcus aureus [Begum 2011]
- vapor diffusion method, using 0.1 m Tris (pH 8.5), 1.1 M lithium sulfate; Helicobacter pylori [Barison 2009]

Cloning:
- expressed in Escherichia coli BL21(DE3) cells; Helicobacter pylori [Barison 2009]
- expressed in Escherichia coli BL21-CodonPlus (DE3)-RIPL cells; Bacillus subtilis [Zallot 2014]
- expressed in Escherichia coli BLR (DE3) cells; Staphylococcus aureus [Mueller 2009, Begum 2013]
- expressed in Escherichia coli strain BL21(D3); Bacillus subtilis [Toms 2005]
- expression in Escherichia coli; Saccharomyces cerevisiae [Haas 2005]
- expression of C-terminally His6-tagged THI20 in Escherichia coli strain BL21 (DE3); Saccharomyces cerevisiae [French 2011]
- expression of C-terminally Strep-tagged TenA in Escherichia coli strain BL21(DE3); Staphylococcus aureus [Begum 2011]
- overexpression in Escherichia coli; Saccharomyces cerevisiae [Onozuka 2008]

Purification:
- Ni-NTA column chromatography and gel filtration; Bacillus subtilis [Toms 2005]
- Ni-Sepharose column chromatography and Superdex 200 gel filtration; Helicobacter pylori [Barison 2009]
- Ni2+ -affinity column chromatography; Bacillus subtilis [Zallot 2014]
- partial; Saccharomyces cerevisiae [Onozuka 2008]
- recombinant C-terminally His6-tagged THI20 from Escherichia coli strain BL21 (DE3) by nickel affinity chromatography and gel filtration; Saccharomyces cerevisiae [French 2011]
- recombinant C-terminally Strep-tagged TenA from Escherichia coli strain BL21(DE3) by affinity chromatography; Staphylococcus aureus [Begum 2011]
- Strep-Tactin Sepharose column chromatography and Superdex 200 gel filtration; Staphylococcus aureus [Begum 2013]

Names used:
- HP1287; Helicobacter pylori [Barison 2009]
- TenA; Bacillus subtilis, Helicobacter pylori, Staphylococcus aureus [Toms 2005, Barison 2009, Mueller 2009, Begum 2011, Begum 2013]
- TenA_C; Bacillus subtilis [Zallot 2014]
- Thi20; Saccharomyces cerevisiae [Haas 2005, French 2011]
- Thi20p; Saccharomyces cerevisiae [Onozuka 2008]
- thiaminase; Alosa pseudoharengus, Bacillus subtilis [Lepak 2008, Zallot 2014]
- thiaminase II; Saccharomyces cerevisiae, Bacillus subtilis, Helicobacter pylori, Staphylococcus aureus [Haas 2005, Toms 2005, Onozuka 2008, Barison 2009, Mueller 2009, French 2011, Begum 2013]
- thiaminase type II; Staphylococcus aureus [Mueller 2009, Begum 2011]

References:
[Kimura 1987] Kimura, Y.; Iwashima, A. Occurence of thiaminase II in Saccharomyces cerevisiae (1987), Experientia, 43, 888-890.
[Abe 1986] Abe, M.; Nishimune, T.; Ito, S.; Kimoto, M.; Hayashi, R. A simple method for the detection of two types of thiaminase-producing colonies (1986), FEMS Microbiol. Lett., 34, 129-133.
[Murata 1982] Murata, K. Action of two types of thiaminase on thiamine and its analogues (1982), Ann. N. Y. Acad. Sci., 378, 146-156.
[Edwin 1979] Edwin, E.E. Determination of thiaminase activity using thiazole-labeled thiamine (1979), Methods Enzymol., 62, 113-117.
[Fujita 1972] Fujita, A. Recollections of the background of the study on thiaminase and thermostable thiamine-decomposing factor in Japan (1972), J. Vitaminol. (Kyoto), 18, 67-72.
[Wittliff 1971] Wittliff, J.L.; Airth, R.L. Thiaminase II (thiamine hydrolase, EC 3.5.99.2) (1971), Methods Enzymol., 18, 234-238.
[Ikehata 1960] Ikehata, H. The purification of thiaminase II (1960), J. Gen. Appl. Microbiol., 6, 30-39.
[Fujita 1954] Fujita, A.; Nose, Y.; Kuratani, K. The second type of bacterial thiaminase (1954), J. Vitaminol. (Kyoto), 1, 1-7.
[Haas 2005] Haas, A.L.; Laun, N.P.; Begley, T.P. Thi20, a remarkable enzyme from Saccharomyces cerevisiae with dual thiamin biosynthetic and degradation activities (2005), Bioorg. Chem., 33, 338-344.
[Toms 2005] Toms, A.V.; Haas, A.L.; Park, J.H.; Begley, T.P.; Ealick, S.E. Structural characterization of the regulatory proteins TenA and TenI from Bacillus subtilis and identification of TenA as a thiaminase II (2005), Biochemistry, 44, 2319-2329.
[Onozuka 2008] Onozuka, M.; Konno, H.; Kawasaki, Y.; Akaji, K.; Nosaka, K. Involvement of thiaminase II encoded by the THI20 gene in thiamin salvage of Saccharomyces cerevisiae (2008), FEMS Yeast Res., 8, 266-275.
[Lepak 2008] Lepak, J.M.; Kraft, C.E.; Honeyfield, D.C.; Brown, S.B. Evaluating the effect of stressors on thiaminase activity in alewife (2008), J. Aquat. Anim. Health, 20, 63-71.
[Barison 2009] Barison, N.; Cendron, L.; Trento, A.; Angelini, A.; Zanotti, G. Structural and mutational analysis of TenA protein (HP1287) from the Helicobacter pylori thiamin salvage pathway - evidence of a different substrate specificity (2009), FEBS J., 276, 6227-6235.
[Mueller 2009] Mueller, I.B.; Bergmann, B.; Groves, M.R.; Couto, I.; Amaral, L.; Begley, T.P.; Walter, R.D.; Wrenger, C. The vitamin B1 metabolism of Staphylococcus aureus is controlled at enzymatic and transcriptional levels (2009), PLoS ONE, 4, e7656.
[French 2011] French, J.B.; Begley, T.P.; Ealick, S.E. Structure of trifunctional THI20 from yeast (2011), Acta Crystallogr. Sect. D, 67, 784-791.
[Begum 2011] Begum, A.; Drebes, J.; Perbandt, M.; Wrenger, C.; Betzel, C. Purification, crystallization and preliminary X-ray diffraction analysis of the thiaminase type II from Staphylococcus aureus (2011), Acta Crystallogr. Sect. F, 67, 51-53.
[Begum 2013] Begum, A.; Drebes, J.; Kikhney, A.; Mueller, I.B.; Perbandt, M.; Svergun, D.; Wrenger, C.; Betzel, C. Staphylococcus aureus thiaminase II: oligomerization warrants proteolytic protection against serine proteases (2013), Acta Crystallogr. Sect. D, 69, 2320-2329.
[Zallot 2014] Zallot, R.; Yazdani, M.; Goyer, A.; Ziemak, M.J.; Guan, J.C.; McCarty, D.R.; de Crecy-Lagard, V.; Gerdes, S.; Garrett, T.J.; Benach, J.; Hunt, J.F.; Shintani, D.K.; Hanson, A.D. Salvage of the thiamin pyrimidine moiety by plant TenA proteins lacking an active-site cysteine (2014), Biochem. J., 463, 145-155.